Organism: Mus musculus

Ligands in cell-cell communication lists:
Ccl11 (Eotaxin): listed by OmniPath ligrecextra; PMID 22633458, 13679391, 29637711, 15358176, 10699158, 26740381
Ccl12 (C-C motif chemokine 12): listed by OmniPath ligrecextra; PMID 22633458, 13679391, 17416748, 10699158, 8132497, 26740381
Ccl7 (C-C motif chemokine 7): listed by OmniPath ligrecextra; PMID 22633458, 13679391, 29637711, 15358176, 10699158, 26740381
Cxcl1 (Growth-regulated alpha protein): listed by OmniPath ligrecextra; stimulation; PMID 12734373, 29637711, 8132497, 30446388, 22633458, 7592830, 24625696, 10699158, 26740381, 9195930, 13679391
Cxcl2 (C-X-C motif chemokine 2): listed by OmniPath ligrecextra; stimulation; PMID 12734373, 29637711, 8132497, 30446388, 22633458, 7592830, 24625696, 10699158, 26740381, 9195930, 13679391
Cxcl5 (C-X-C motif chemokine 5): listed by OmniPath ligrecextra; PMID 13679391, 15358176, 29637711, 10699158, 26740381
F6R5P4: listed by OmniPath ligrecextra; PMID 22633458, 13679391, 15358176, 10699158, 26740381
Q9EQI5: listed by OmniPath ligrecextra; PMID 10699158, 22633458

Receptor: A0A0R4J0J4